Reaction: diphosphate + H(+) + AMP + (11Z)-docosenoyl-CoA(4-) = cetoleic acid + ATP + CoA
Mass and charge balanced.

The same reaction in each source database:
- BiGG: AMP C10H12N5O7P + Diphosphate + 11Z-Docosenoyl Coenzyme A = ATP C10H12N5O13P3 + Coenzyme A + 11Z-Docosenoic Acid
- BiGG: AMP C10H12N5O7P + Diphosphate + 11Z-Docosenoyl Coenzyme A = Coenzyme A + ATP C10H12N5O13P3 + 11Z-Docosenoic Acid
- VMH: ATP + Coenzyme A + Cetoleic acid => AMP + Diphosphate + 11Z-Docosenoyl Coenzyme A

Names: Long-Chain-Fatty-Acid Coenzyme A Ligase

Source identifiers: BiGG HMR_0323, BiGG HMR_2975, VMH HMR_0323, VMH HMR_2975
MetaNetX MNXR158312
